Ligand: kisspeptin-10
Type: peptide

Targets:
1. kisspeptin receptor [Kiss1r] (agonist, full agonist; pKi 8.8; rat; PMID 11457843)
2. kisspeptin receptor [KISS1R] (agonist, full agonist, selective; pKi 8.6-10.4; human; PMID 11385580, 11457843)